MIRLET7B (microRNA let-7b)
Signalling relations curated in SPIKE. Organism: Homo sapiens.

- Member of: let-7 (family)
- Downstream: MIRLET7B inhibits (-) CDC25A. activity assay [Johnson 2007, PMID 17699775] [Huang 2007, PMID 18026111]
- Downstream: MIRLET7B inhibits (-) CDK6. activity assay [Johnson 2007, PMID 17699775]
- Downstream: MIRLET7B inhibits (-) KRT19. immunocytochemistry [Pan 2010, PMID 19998415]
- Downstream: MIRLET7B inhibits (-) CCND1 [Schultz 2008, PMID 18379589]
- Downstream: MIRLET7B inhibits (-) HMGA2. Northern blot [Lee 2007, PMID 17437991]
- Downstream: MIRLET7B inhibits (-) BCL7A. quantitative RT-PCR [Huang 2007, PMID 18026111]